Slime polysaccharide biosynthesis: steps and enzymes across species

Class: Slime biogenesis. Curated in 4 organisms.

Members:
- Putative colanic acid biosynthesis acetyltransferase WcaB (EC 2.3.1.-), 3 proteins
- Colanic acid biosynthesis protein WcaM, 3 proteins
- Putative colanic acid biosynthesis acetyltransferase WcaF (EC 2.3.1.-), 2 proteins
- Putative colanic acid biosynthesis glycosyltransferase WcaL (EC 2.4.-.-), 2 proteins
- Putative colanic acid biosynthesis glycosyl transferase WcaA, 1 protein
- Putative colanic acid biosynthesis glycosyl transferase WcaC, 1 protein
- Putative colanic acid polymerase, 1 protein
- Putative colanic acid biosynthesis glycosyl transferase WcaE, 1 protein
- Putative colanic acid biosynthesis glycosyl transferase WcaI, 1 protein
- Colanic acid biosynthesis protein WcaK (EC 2.-.-.-), 1 protein
